IL12 signaling mediated by STAT4
Signed pathway graph from NCI-PID. Organism: Homo sapiens.
Genes (17): CD28, CD4, ETV5, IFNG, IL13, IL18, IL18R1, IL18RAP, IL2, IL2RA, IRF1, JUN, PRF1, STAT3, STAT4, TBX21, TGFB1

STAT4 (dimer) activates transcription of (+) ETV5; PRF1; IL18RAP; IFNG; IRF1; IL18R1; IL13
STAT4 (dimer) promotes (+) natural killer cell mediated cytotoxicity (process); T-helper 1 cell differentiation (process)
STAT4 (dimer) represses transcription of (-) IL2
STAT4 (dimer) suppresses (-) T-helper 2 cell differentiation (process)
T-helper 1 cell differentiation activates transcription of (+) IL2
IL18R is a complex of IL18RAP, IL18R1
natural killer cell activation activates transcription of (+) IFNG; PRF1
AP-1/NFAT1-c-4 activates transcription of (+) IL2
IL2 activates transcription of (+) IFNG
B7 family/CD28 activates transcription of (+) IFNG
Calcineurin A alpha-beta B1 represses transcription of (-) IFNG
IL18/IL18R is a complex of IL18R, IL18
IL18/IL18R activates or gives rise to (+) JNK1-2-active
IL18/IL18R activates transcription of (+) IL13
JNK1-2 activates or gives rise to (+) JNK1-2-active
JNK1-2-active activates or gives rise to (+) JUN
STAT4 (dimer)/JUN is a complex of JUN, STAT4 (dimer)
STAT4 (dimer)/JUN activates transcription of (+) IFNG
STAT4 (dimer)/JUN/Cbp is a complex of JUN/Cbp, STAT4 (dimer)
STAT4 (dimer)/JUN/Cbp activates transcription of (+) IL2RA
STAT4 (dimer)/PIASxBeta is a complex of PIASxBeta, STAT4 (dimer)
STAT4 (dimer)/PIASxBeta promotes (+) negative regulation of transcription (process)
STAT3 (dimer) activates transcription of (+) IFNG
T-helper 1 cell lineage commitment activates transcription of (+) ETV5
TBX21 activates transcription of (+) IFNG
TCR/CD3/MHC II/CD4 activates transcription of (+) IFNG
TGFB1 represses transcription of (-) IFNG
IFNG suppresses (-) apoptosis (process)